# References for The CAAX Protease Self-Immunity (CAAX-PSI) Family (TC 9.B.220)

Kjos, M., L. Snipen, Z. Salehian, I.F. Nes, and D.B. Diep. (2010). The abi proteins and their involvement in bacteriocin self-immunity. J. Bacteriol. 192: 2068-2076.
Pei, J. and N.V. Grishin. (2001). Type II CAAX prenyl endopeptidases belong to a novel superfamily of putative membrane-bound metalloproteases. Trends. Biochem. Sci. 26: 275-277.